Type: small molecule
Organism: Homo sapiens

Curated causal relations that act on it:
- Trifunctional enzyme (complex: HADHA, HADHB) up-regulates the quantity of [this small molecule] by chemical modification.
  Evidence (PMID 29551309; Homo sapiens): The second step in the β-oxidation of fatty acids is the hydration of the trans-double bond to generate a 3-l-hydroxyacyl-coA ester, catalyzed by enoyl-coA hydratase. In the third step, 3-l-hydroxyacyl-coA dehydrogenase catalyzes the oxidation of the 3-l-hydroxyacyl-coA ester to a 3-ketoacyl-coA intermediate while NADH is generated from NAD+. The fourth and final step is the thiolytic cleavage of the chain by a ketothiolase, generating acetyl-coA and a fatty-acyl-coA two carbon atoms shorter. This shortened acyl-coA ester may start again the oxidation cycle. (Fig. 3) In humans, a single enzyme catalyzes the three last steps in the β-oxidation of long-chain fatty acids, the mitochondrial trifunctional protein (MTP) complex
- 3-oxooctanoyl-CoA (small molecule) up-regulates the quantity of [this small molecule] as its precursor.
  Evidence (PMID 29551309; Homo sapiens): The second step in the β-oxidation of fatty acids is the hydration of the trans-double bond to generate a 3-l-hydroxyacyl-coA ester, catalyzed by enoyl-coA hydratase. In the third step, 3-l-hydroxyacyl-coA dehydrogenase catalyzes the oxidation of the 3-l-hydroxyacyl-coA ester to a 3-ketoacyl-coA intermediate while NADH is generated from NAD+. The fourth and final step is the thiolytic cleavage of the chain by a ketothiolase, generating acetyl-coA and a fatty-acyl-coA two carbon atoms shorter. This shortened acyl-coA ester may start again the oxidation cycle. (Fig. 3) In humans, a single enzyme catalyzes the three last steps in the β-oxidation of long-chain fatty acids, the mitochondrial trifunctional protein (MTP) complex
- ACADS (Short-chain specific acyl-CoA dehydrogenase, mitochondrial) down-regulates the quantity of [this small molecule] by chemical modification.
  Evidence (PMID 21237683; Homo sapiens): Long-chain fatty acids are an important source of energy in muscle and heart where the acyl-CoA dehydrogenases (ACADs) participate in consecutive cycles of β-oxidation to generate acetyl-CoA and reducing equivalents for generating energy.

Regulated entity: hexanoyl-CoA(4-)
Identifier: CHEBI:62620